Possible Drosophila melanogaster genes, matched automatically to the figure's text: ci, mago, Srp54, cia, cib, hh, Su(fu), fu, Cir

Caption: Role of the EJC, Srp54, and ci RNA production in Hh signal transduction. In the absence of Hh, full-length Ci-155 protein is largely inactive and processed slowly, with the participation of PKA and Cos2, into active Ci-75 repressor. Hh signal transduction via activation of Smo leads to inhibition of Ci-155 processing, leading to a loss of Ci-75 repressor and a greater accumulation of Ci-155 primary translation product. Hh also promotes activation of Ci-155 via Fu kinase and in opposition to Su(fu). Activated Ci-155 is subject to Cul3-mediated degradation (data not shown). The role of Ci-155 levels in contributing to Hh target gene activation is not well-studied. Here, we have found that reduced rates of Ci-155 production due to reduced ci gene dose, genetic removal of ci intronic sequences, or reduced production of the major ci RNA (ci-A) through inhibition of core nuclear EJC factors or Srp54, reduce Hh pathway activity under conditions of submaximal activation (by Hh in the absence of Fu kinase, by synthetic Fu activation, or by loss of PKA or Cos2). Loss of Su(fu), like reduced Ci-155 production, only affects Hh pathway activity under an overlapping set of conditions for submaximal pathway activation, illustrating the potential for partial redundancy in regulating Ci-155 levels and Ci-155 activity. The minor ci-B RNA is increased in the absence of Mago and encodes a protein with normally regulated activator function but appears not to be processed to a functional repressor. EJC, exon junction complex; Fu, Fused; Hh, Hedgehog; PKA, Protein kinase A; Smo, Smoothened; Su(fu), Suppressor of fused.
Paper: The Exon Junction Complex and Srp54 Contribute to Hedgehog Signaling via ci RNA Splicing in Drosophila melanogaster. Elisa Garcia-Garcia, et al. Genetics. 2017 Aug;206(4):2053-2068. PMC5560806, F8
Pathway figure: Role of the EJC, Srp54, and ci RNA production in Hh signal transduction
